MNXR170755: reaction in the MetaNetX namespace

Reaction: 6-sulfo-alpha-D-glucosaminyl-[heparan sulfate](n) (MNXM1088925) + adenosine 3',5'-bisphosphate (MNXM1103458) = alpha-D-glucosaminyl-[heparan sulfate](n) (MNXM1088994) + 3'-phosphoadenylyl sulfate (MNXM1104555)
Not balanced or not checked.
Compounds:
- 6-sulfo-alpha-D-glucosaminyl-[heparan sulfate](n) (MNXM1088925; rheaP:14621)
- adenosine 3',5'-bisphosphate (MNXM1103458; chebi:58343), C10H11N5O10P2, charge -4, SMILES NC1=NC=NC2=C1N=CN2[C@@H]1O[C@H](COP(=O)([O-])[O-])[C@@H](OP(=O)([O-])[O-])[C@H]1O
- alpha-D-glucosaminyl-[heparan sulfate](n) (MNXM1088994; rheaP:9830)
- 3'-phosphoadenylyl sulfate (MNXM1104555; chebi:58339), C10H11N5O13P2S, charge -4, SMILES NC1=NC=NC2=C1N=CN2[C@@H]1O[C@H](COP(=O)([O-])OS(=O)(=O)[O-])[C@@H](OP(=O)([O-])[O-])[C@H]1O

The same reaction in each source database:
- Rhea 56604: alpha-D-glucosaminyl-[heparan sulfate](n) + 3'-phosphoadenylyl sulfate = 6-sulfo-alpha-D-glucosaminyl-[heparan sulfate](n) + adenosine 3',5'-bisphosphate + H(+)
